Curated chemical-gene interactions, Comparative Toxicogenomics Database
Organism: organism not stated

Interactions in context:
- the compound binds to and results in increased phosphorylation of and results in increased activity of FGFR4 protein (PMID 7774576)

Compound: Dextran Sulfate (MeSH D016264)
